Brain of patients with Alzheimer disease
Organism: Homo sapiens
Source: UniProt tissue, tissue

Members (2):
1. HERPUD1, TMEM119